stk24b (ZFIN:ZDB-GENE-040426-2841)
GO-CAM causal activity model. Organism: Danio rerio.

Annotated activities:
- stk24b acts causally upstream of or within heart development [genetic interaction: PMID 20592472]